Choline degradation: steps and enzymes across species

Class: Amine and polyamine metabolism. Curated in 2 organisms.

Members:
- Choline trimethylamine-lyase (EC 4.3.99.4), 1 protein: choline = trimethylamine + acetaldehyde
- Choline trimethylamine-lyase activating enzyme (EC 1.97.1.-), 1 protein: glycyl-[protein] + reduced [flavodoxin] + S-adenosyl-L-methionine = glycin-2-yl radical-[protein] + semiquinone [flavodoxin] + 5'-deoxyadenosine + L-methionine + H(+)
- Bacterial microcompartment shell protein CutR, 1 protein
